NADH-ubiquinone oxidoreductase chain 1 (UniProt Q85E90, BMDBP00304)

Organism: Bos taurus
Type: enzyme
General function: Energy production and conversion

Associated metabolites:
Ubiquinol; QH2; NADH; Ubiquinone; Ubiquinol-6